Candidate Homo sapiens genes, from OCR of the figure and alias matching: FOS, FOSB, JUN, JUNB, JUND, FASLG, FAS, FASN

Caption: The impact of estrogen signaling through ER on the expression of FasL. In ER-positive MCF-7 and T47D cells, the association of the dimerized ER with AP-1 allows the transcription of the FasL gene. The interaction between FasL and Fas leads to the activation of apoptotic pathways in effector T lymphocytes, thereby resulting in anti-tumoral immune response impairment. E2, 17-β estradiol; ER, estrogen receptor; FasL, Fas ligand; AP-1, activating protein 1; ERE, estrogen response element. Illustration created using BioRender.
Paper: Hormone Receptor Signaling and Breast Cancer Resistance to Anti-Tumor Immunity. Alexandra Moisand, et al. Int J Mol Sci. 2023 Oct;24(20). PMC10606577, F3
Pathway figure: Impact of estrogen signaling through ER on the expression of FasL
